Relations of Homo sapiens glycerol in HumanCyc, through Pathway Commons
These relations were computed from reaction records, so a cited paper may support only one of the underlying steps.

glycerol is produced from 1,2-diacyl-sn-glycero-3-phospho-(1'-sn-glycerol)(1-); 1-acyl-sn-glycerol.